# E3 ubiquitin-protein ligase RNF152
KEGG ortholog K15705
Symbol: RNF152
EC: 2.3.2.27

[Pathways]
* mTOR signaling pathway (map04150)

[Functional classification]
* KEGG Orthology (KO) > Brite Hierarchies > Protein families: genetic information processing > Ubiquitin system
* Enzymes > 2. Transferases > 2.3  Acyltransferases > 2.3.2  Aminoacyltransferases > 2.3.2.27  RING-type E3 ubiquitin transferase
* Ubiquitin system > Ubiquitin ligases (E3) > Single Ring-finger type E3 > Other single Ring-finger type E3

[Genes in model organisms]
* Homo sapiens (human): RNF152
* Mus musculus (house mouse): Rnf152
* Rattus norvegicus (rat): Rnf152
* Danio rerio (zebrafish): rnf152

[References]
* Zhang S et al. RNF152, a novel lysosome localized E3 ligase with pro-apoptotic activities. Protein Cell 1:656-63 (2010) doi:10.1007/s13238-010-0083-1
